1,6-anhydro-N-acetylmuramate degradation in Streptomyces avermitilis (strain ATCC 31267 / DSM 46492 / JCM 5070 / NBRC 14893 / NCIMB 12804 / NRRL 8165 / MA-4680)

Class: Amino-sugar metabolism

Member: Anhydro-N-acetylmuramic acid kinase, gene anmK (SAV_1709), UniProt Q82MF1, EC 2.7.1.170
  1,6-anhydro-N-acetyl-beta-muramate + ATP + H2O = N-acetyl-D-muramate 6-phosphate + ADP + H(+) [RHEA:24952]
  Function: Catalyzes the specific phosphorylation of 1,6-anhydro-N-acetylmuramic acid (anhMurNAc) with the simultaneous cleavage of the 1,6-anhydro ring, generating MurNAc-6-P. Is required for the utilization of anhMurNAc either imported from the medium or derived from its own cell wall murein, and thus plays a role in cell wall recycling.
  Evidence for the pathway: by sequence model
